Caption: Mannosylerythritol lipids biosynthesis highlighting key metabolic pathways. The five genes include an erythritol/mannose transferase Emt1, two acyltransferases Mac1 and Mac2, an acetyltransferase Mat1 and a putative transporter Mmf1. Pathways and enzymes were derived from the KEGG database for U. maydis and adapted and combined with the MEL synthesis pathway from Hewald, et al. [] and Saika, et al. []
Paper: Detection and diversity of the mannosylerythritol lipid (MEL) gene cluster and lipase A and B genes of Moesziomyces antarcticus isolated from terrestrial sites chronically contaminated with crude oil in Trinidad. Amanda C. Ramdass, et al. BMC Microbiol. 2022;22:43. PMC8815271, F1
Pathway figure: Detection and diversity of the mannosylerythritol lipid (MEL) gene cluster and lipase A and B genes of Moesziomyces antarcticus isolated from terrestrial sites chronically contaminated with crude oil in Trinidad
